# GTP:D-glycero-alpha-D-manno-heptose 1-phosphate guanylyltransferase
KEGG reaction R09772

Equation:
D-glycero-alpha-D-manno-Heptose 1-phosphate + GTP <=> GDP-D-glycero-alpha-D-manno-heptose + Diphosphate

Compounds:
- Diphosphate (C00013, H4P2O7)
- GTP (C00044, C10H16N5O14P3)
- D-glycero-alpha-D-manno-Heptose 1-phosphate (C19880, C7H15O10P)
- GDP-D-glycero-alpha-D-manno-heptose (C19881, C17H27N5O17P2)

Substrate-product pairs:
- D-glycero-alpha-D-manno-Heptose 1-phosphate / GDP-D-glycero-alpha-D-manno-heptose (RC00002)

Pathways:
- Biosynthesis of various nucleotide sugars (map00541)
- Metabolic pathways (map01100)
- Biosynthesis of nucleotide sugars (map01250)

Modules:
- GDP-DDmanHep biosynthesis, sedoheptulose-7P => GDP-DDmanHep (M01028)

Enzymes:
- D-glycero-alpha-D-manno-heptose 1-phosphate guanylyltransferase (EC 2.7.7.71)

Orthologs:
- D-glycero-alpha-D-manno-heptose 1-phosphate guanylyltransferase (hddC, K15669)

Cross-references:
- RHEA: 27464
